Insulin-like growth factor 1-signaling pathway in cells
Role of Insulin-like Growth Factor, Insulin-like Growth Factor Receptors, and Insulin-like Growth Factor-binding Proteins in Ovarian Cancer. Periyasamy Amutha, et al. Indian J Med Paediatr Oncol. 2017 Apr-Jun;38(2):198-206. PMC5582559, F1

The insulin-like growth factor 1-signaling pathway in cells. Insulin-like growth factor 1 activates both phosphatidylinositol 3-kinase/Akt and Ras/mitogen-activated protein kinase pathway resulting in cell proliferation, increased protein synthesis, and increased glucose metabolism. Phosphatidylinositol 3-kinase/Akt activates nuclear factor-κB for cell survival and inhibits apoptosis through inhibition of BAD and FKHR. Insulin-like growth factor-binding proteins modulate the bioavailability of insulin-like growth factor through direct binding in the extracellular space. Insulin-like growth factor-binding proteins also exert several insulin-like growth factor-independent effects through direct interaction with cell membrane-bound proteins, such as integrins
